# GabR2 - Pseudomonadaceae

Organism: Pseudomonadaceae
Source: RegPrecise 3
Regulator type: Transcription factor
Genomes: Pseudomonas putida KT2440 (1 genes); Pseudomonas entomophila L48 (1 genes)
Most common sites: TGATGTACAGGT

Regulated gene orthologs, most conserved first:
- gabP (Gamma-aminobutyrate permease): 2 of 2 genomes (PP2543, PSEEN2395)

Biological process: Gamma-aminobutyrate utilization
Effector: Gamma-aminobutyric acid
Regulator family: GntR/MocR
